methylquercetin biosynthesis

Organisms with evidence: Glycine max, Arabidopsis thaliana, Chrysosplenium americanum
Source: PlantCyc 17.0

Reaction steps:
1. S-adenosyl-L-methionine + quercetin => H+ + isorhamnetin + S-adenosyl-L-homocysteine (EC 2.1.1.42; RXN-8262)
   enzyme: quercetin 3'-O-methyltransferase [Mesembryanthemum crystallinum], encoded by G-27147; activated by Co2+, Mg2+, Zn2+, Ca2+; inhibited by Cu2+; evidence: PMID 12941960, 18342334. Note: The cDNA encoding for a cation (Mg2+) dependent phenylpropanoid and flavonoid O-methyltransferase (PFOMT) was identified by screening a cDNA library generated from irradiated leaves of Mesembryanthemum crystallinum using the caffeoyl-CoA OMT (CCoAOMT) from Stellaria longipes as probe. The gene was recombinant expressed in E. coli, partially purified and catalytic properties of the enzyme determined. Both partially purified native PFOMT and partially purified heterologous PFOMT were functional characterized and confirmed the promiscuous nature of the enzyme(s) with regard to substrate specificity which distinguishes PFOMT from the other members of the more substrate specific class I OMT's. It could be demonstrated that the recombinant PFOMT catalyzed single as well as dual O-methylation(s) with alternating regio-specificity in dependence on the substrates. However, PFOMT catalyzed O-methylation was restricted to the meta-position of aromatic vicinal dihydroxy groups. PFOMT catalyzed the single O-methylation of the flavonoid quercetin to yield isorhamnetin as well as the phenylpropanoids trans-caffeate, 1-O-caffeoyl-β-D-glucose and caffeoyl-CoA to form ferulate, 1-O-feruloyl-β-D-glucose and feruloyl-CoA, respectively. Especially the O-methylation of 1-O-caffeoyl-β-D-glucose is very unique and had not yet been reported. Furthermore, PFOMT catalyzed dual sequential O-methylations of the flavonoids quercetagetin, myricetin and gossypetin generating quercetagetin 3',6-dimethyl ether, syringetin and gossypetin 3',8-dimethyl ether via corresponding monomethylated intermediates which is also a unique feature of the PFOMT compared to other class I OMT's. The PFOMT has been suggested to form a subclade within the class I OMT's based on its broad substrate acceptance and phylogenetic analysis. Using site-directed mutagenesis, in silico docking experiments and crystalized PFOMT the reason behind the broad substrate range catalyzed by the dimeric PFOMT was found to lay in the structure of the N-terminus and a variable loop near the C-terminus. Only small changes in these two regions transformed the broad substrate specificity of the PFOMT into the narrow substrate specificity of a CCoAOMT.
   enzyme: quercetin 3'-O-methyltransferase [Oryza sativa], encoded by ROMT-9 (Os08g0157500); evidence: PMID 8651913, 16412485, 26082402, 17943312. Note: The ROMT-9 gene of rice was the second rice O-methyltransferase (OMT)-encoding gene to be characterized, after the NOMT gene, which encodes EC 2.1.1.232, naringenin 7-O-methyltransferase and participates in sakuranetin biosynthesis. The ROMT-9 gene was one of 19 genes containing a class 2 OMT domain found in the rice genome. It has the same binding site as EC 2.1.1.68, caffeate O-methyltransferase from Medicago sativa except for one amino-acid difference, an L-valine instead of an L-isoleucine. The gene was expressed in root, stem and leaf tissue. The gene was amplified from cDNA with a His6 tag and expressed in Escherichia coli, and the recombinant protein was purified to near homogeneity. Incubation of the purified protein with several substrates showed that it methylated 3'-hydroxylated flavonoids, including the flavanols (-)-catechin, myricetin and (+)-taxifolin, the flavanone (2S)-eriodictyol, and the flavones quercetin and luteolin, but not on flavonoids that lacked a 3'-OH group. Analysis of the products confirmed that they were methylated on the 3'-OH group. Kinetic analysis determined that the enzyme prefers flavonol or flavone to flavanone substrates. The enzyme was also unable to act on tamarixetin, (a quercetin derivative with a 4' methoxy group), but could act on rhamnetin (a quercetin derivative with a 7-methoxy group). In that study it was reported that the enzyme could transfer only one methyl group to myricetin (which also contains a 5'-OH group) and could not produce further methylation in other positions ad thus the enzyme was defined as a flavonoid 3'-O-methyltransferase. A subsequent study determined that ROMT-9 participates in tricin biosynthesis in rice. A rice T-DNA insertion mutant for ROMT-9 showed 46% reduction in tricin accumulation compared with the wild-type, while luteolin and selgin were increased by 6 and 9.5 times, respectively. Interestingly, incubation of the purified methyltransferase with selgin resulted in its conversion to tricin, suggesting that ROMT-9 also has 5'-hydroxylase activity, contradictory to the previous report. However, it is possible that other methyltransferases are responsible for the 5'-hydroxylation reaction, as both ROMT-15 and -ROMT-17were reported to hydroxylate myricetin and tricetin on both the 3' and the 5' hydroxyl groups. EC 2.1.1.267, flavonoid 3′,5′-methyltransferase
   enzyme: quercetin 3'-O-methyltransferase [Oryza sativa], encoded by ROMT-15; evidence: PMID 16412485, 17943312. Note: The ROMT-15 gene was one of 19 genes an O-methyltransferase (OMT) domain found in the rice genome. It was one of only two class I OMTs, which resemble EC 2.1.1.104, caffeoyl-CoA O-methyltransferase. Real-time PCR showed that the gene was expressed in stem and roots more than in other tissues. The gene was later cloned with as a glutathione S-transferase (GST) tag and expressed in Escherichia coli, and the recombinant protein was purified. Assays with potential substrates showed that the enzyme was active with both trans-caffeoyl-CoA and flavonoids. had the highest activity with 7,8-dihydroxyflavone, followed by myricetin, trans-caffeoyl-CoA, luteolin, tricetin, and 5-hydroxyferulate. The enzyme could not utilize the flavanones (2S)-naringenin, (+)-taxifolin and (2S)-eriodictyol, the flavone apigenin, and the flavonol kaempferol, suggesting that 2,3-double bond and hydroxyl groups at positions 3' and 4' are both required for catalytic activity. When acting on most flavonoids, the enzyme catalyzed a 3'-hydroxylation. However, after acting on tricetin and on myricetin, forming selgin and laricitrin, respectively, the enzyme catalyzed the 5'-hydroxylation of the prduct, forming tricin and syringetin, respectively. This activity is known as EC 2.1.1.175, tricin synthase. Unlike the wheat enzyme EC 2.1.1.169, tricetin 3′,4′,5′-O-trimethyltransferase, the enzyme did not catalyze a third hydroxylation reaction on tricin. The activity of the enzyme is metal-dependent, and Mg2+ is the best cation for catalytic activity, followed by Co2+ and Mn2+.
   enzyme: quercetin 3'-O-methyltransferase [Chrysosplenium americanum], encoded by OMT2; evidence: PMID 9514654. Note: The cDNA encoding a 3'-O-methyltransferase (OMT1) which was able to methylate both flavonoids and phenylpropanoids has been identified through screening a cDNA library generated from shoot tips of Chrysosplenium americanum. The cDNA was heterologously expressed in Escherichia coli and partially purified. Biochemical analysis of the 3'-O-methyltransferase showed the capability of OMT2 to methylate phenylpropanoids such as 5-hydroxyferulate (100% relative activity) and trans-caffeate (41.5%) to yield sinapate and ferulate, respectively. In addition, the flavonol quercetin (26.1%) was O-methylated to isorhamnetin. Finally, providing the flavone luteolin (30.8%) as substrate resulted in the formation of chrysoeriol. OMT2 was very similar to another methyltransferase (OMT1) isolated from Chrysosplenium americanum. The two 3'-O-methyltransferases differed in only 3 amino acid residues. However, the catalytic properties of the two OMT's were rather different with OMT1 being twice as efficient with flavonols as OMT2 which indicates a possible interaction of one or more of those amino acids with the catalytic domain hence modifying the overall reaction rate. Although OMT2 catalyzed phenylpropanoids to a higher degree than OMT1 the Km and turnover values indicate a preference for flavonoids over phenylpropanoids.
   enzyme: quercetin O-methyltransferase [Arabidopsis thaliana], encoded by AT4G26220; evidence: PMID 23416302, 23644174. Note: The CCoAOMT7 (AT4G26220) gene of Arabidopsis thaliana col belongs to a group of Mg2+-dependent low molecular weight (23–27 kDa) methyltransferases with a preference for caffeoyl coenzyme A esters known as CCoAOMTs. The gene was cloned and functionally expressed in Escherichia coli, and the recombinant protein was purified to homogeneity. The purified protein was able to methylate trans-caffeoyl-CoA as expected, but was much more active with luteolin (3-fold) and quercetin (2-fold). The enzyme was also active with the flavanone (2S)-eriodictyol (at half the activity with trans-caffeoyl-CoA). Rather unusally, the enzyme could methylate this substrate at either the 3' or 4' positions,forming homoeriodictyol and (2S)-hesperetin, respectively. The was used as part of an engineered pathway for the production of scopoletin. The recombinant E. coli strain was able to produce 6.6 mg/L scopoletin in 60 h when 1 mM trans-caffeate was fed, indicating that the enzyme is functional in vivo and can utilize the Escherichia coli endogenous S-adenosyl-L-methionine as the methyl donor.
   enzyme: quercetin 3'-O-methyltransferase [Arabidopsis thaliana], encoded by AT4G26220; evidence: PMID 23416302, 23644174. Note: The CCoAOMT7 (AT4G26220) gene of Arabidopsis thaliana col belongs to a group of Mg2+-dependent low molecular weight (23–27 kDa) methyltransferases with a preference for caffeoyl coenzyme A esters known as CCoAOMTs. The gene was cloned and functionally expressed in Escherichia coli, and the recombinant protein was purified to homogeneity. The purified protein was able to methylate trans-caffeoyl-CoA as expected, but was much more active with luteolin (3-fold) and quercetin (2-fold). The enzyme was also active with the flavanone (2S)-eriodictyol (at half the activity with trans-caffeoyl-CoA). Rather unusally, the enzyme could methylate this substrate at either the 3' or 4' positions,forming homoeriodictyol and (2S)-hesperetin, respectively. The was used as part of an engineered pathway for the production of scopoletin. The recombinant E. coli strain was able to produce 6.6 mg/L scopoletin in 60 h when 1 mM trans-caffeate was fed, indicating that the enzyme is functional in vivo and can utilize the Escherichia coli endogenous S-adenosyl-L-methionine as the methyl donor.
   enzyme: quercetin 3'-O-methyltransferase [Solanum habrochaites], encoded by MOMT1; evidence: PMID 21343428. Note: Utilizing a bioinformatics approach by screening a trichome EST library from secreting and storage glands of Solanum habrochaites a flavonol 3'/5'-methyltransferase (MOMT1) was identified and biochemically characterized. The cDNA encoding the flavonol 3'/5'-methyltransferase was expressed in Escherichia coli, purified to near homogeneity and its catalytic data obtained in assays with a collection of non-methylated and partially methylated flavonols. MOMT1 was able to methylate the 3'-position of myricetin to form laricitrin and further methylate the 5'-position of laricitrin yielding syringetin. In addition MOMT1 from Solanum habrochaites catalyzed the 3'-position of quercetin forming isorhamnetin, 3-O-methylquercetin to generate 3,3'-dimethylquercetin and rhamnetin yielding 7,3'-dimethylquercetin. However, MOMT1 did not methylate kaempferol or derivatives thereof confirming the classification as 3'/5'-methyltransferase. The flavonol 3'/5'-methyltransferase was active without Mg2+ or Mn2+. MOMT1 was only found in trichomes of Solanum habrochaites and was 3 to 12 fold higher expressed in secreting glands (type 1/4 glands) than in storage glands (type 6 glands).
   enzyme: flavonol 3'-O-methyltransferase [Arabidopsis thaliana], encoded by OMT1 (AT5G54160); inhibited by p-chloromercuribenzoate, Ni2+; evidence: PMID 10700397, 12777055. Note: This enzyme has been shown to act as a 3'-O-methyltransferase on a variety of substrates, based both on in vitro assays and mutant phenotypes. The substrates characterized to date are quercetin [PMID 10700397, 12777055], myricetin, and caffeic acid, 5-OH-ferulic acid, 5-OH-coniferaldehyde, and 5-OH-coniferyl alcohol. Another papers identifies the enzyme as a flavonol 3'-methyltransferase.
   enzyme: quercetin 3'-O-methyltransferase [Chrysosplenium americanum], encoded by OMT1; evidence: PMID 9514654. Note: The cDNA encoding a 3'-O-methyltransferase (OMT1) which was able to methylate both flavonoids and phenylpropanoids has been identified through screening a cDNA library generated from shoot tips of Chrysosplenium americanum. The cDNA was heterologously expressed in Escherichia coli and partially purified. Biochemical analysis of the 3'-O-methyltransferase showed the capability of OMT1 to methylate phenylpropanoids such as 5-hydroxyferulate (100% relative activity) and trans-caffeate (51.9%) to yield sinapate and ferulate, respectively. In addition, the flavonol quercetin (68.7%) was O-methylated to isorhamnetin. Finally, providing the flavone luteolin (90.8%) as substrate resulted in the formation of chrysoeriol. OMT1 was very similar to another methyltransferase (OMT2) isolated from Chrysosplenium americanum. The two 3'-O-methyltransferases differed in only 3 amino acid residues. However, the catalytic properties of the two OMT's were rather different with OMT1 being twice as efficient with flavonols as OMT2 which indicates a possible interaction of one or more of those amino acids with the catalytic domain hence modifying the overall reaction rate.
   enzyme: quercetin 3'-O-methyltransferase [Glycine max], encoded by SOMT-9; evidence: PMID 16777424. Note: The cDNA encoding a flavonol 3;-O-methyltransferase (SOMT-9) was identified screening the TIGR soybean gene index and recombinantly expressed in Escherichia coli. The purified heterologous enzyme position-specifically methylated the 3'-position (B-ring) of quercetin forming isorhamnetin and also accepted luteolin with 98% relative activity yielding chrysoeriol. The O-methyltransferase (OMT) belongs to a new group of OMT's which is between class I and II regarding their molecular weight and prefers and turns over flavonoids more efficiently. The comparison with other OMT's shows that SOMT-9 maintains conserved divalent ion and co-substrate binding sites but has divergent substrate binding sites.
2. S-adenosyl-L-methionine + quercetin => H+ + S-adenosyl-L-homocysteine + 3-O-methylquercetin (EC 2.1.1.76; QUERCETIN-3-O-METHYLTRANSFERASE-RXN)
   enzyme: quercetin 3-O-methyltransferase [Chrysosplenium americanum], gene not recorded; evidence: PMID 3994393, 3994394. Note: The semi-aquatic herb Chrysosplenium americanum (Saxifragaceae) was used to partially purify and characterize the quercetin 3-O-methyltransferase which catalyzes the first step in the production of polymethylated quercetin glucosides found in this plant. The methyltransferase was shown to exclusively methylate the 3-O-position of ring C of quercetin in a position-specific manner to yield 3-O-methylquercetin. Only rhamnetin which has a 3',4'-hydroxylation pattern (B-ring) with quercetin in common was also methylated at a low rate (30% relative activity) whereas any other flavonol substrates (aglycones or partially methylated) were not accepted at all. Kinetic studies revealed the mechanism by which the enzyme operated as a sequential ordered reaction mechanism with S-adenosyl-L-methionine and S-adenosyl-L-homocysteine as leading reaction partners. The high sensitivity towards S-adenosyl-L-homocysteine as inhibitor of the quercetin 3-O-methyltransferase was interpreted as indication that the early OMT's involved in the pathway may exert regulatory control over the overall polymethylated quercetin glucoside biosynthesis rate.
   enzyme: quercetin 3-O-methyltransferase [Solanum habrochaites], encoded by MOMT3; evidence: PMID 22711283. Note: The genome sequence of Solanum lycopersicum was used to identify a homolog of MOMT1 previously identified and characterized from Solanum habrochaites. The homolog of Solanum lycopersicum, designed as MOMT3 was located on chromosome 6 and had a sequence identity with MOMT1 from Solanum habrochaites of 87%. The sequence of MOMT3 from Solanum lycopersicum in turn was used to identify a homolog in Solanum habrochaites which was designated as MOMT3 and had a sequence similarity of 95% to MOMT3 of Solanum lycopersicum. The cDNA encoding the methyltransferase MOMT3 was expressed in Escherichia coli and shown to methylate myricetin and derivatives thereof with high position-specificity at position 3. Consequently, the first committed step in the polymethylated myricetin biosynthesis (tomato), i.e. the formation of 3-O-methylmyricetin was carried out by MOMT3. With comparable high efficiency 3,3'-dimethylmyricetin was catalyzed from their immediate precursor laricitrin. With low efficiency 3,3',5'-trimethylmyricetin was formed utilizing syringetin. Quercetin and derivatives could also be used and methylated in the 3-position of the A-ring. MOMT3 methylated quercetin with the highest efficiency yielding 3-O-methylquercetin and used the substrate rhamnetin with comparable high efficiency to form 3,7-dimethylquercetin. With only half the turnover efficiency isorhamnetin was methylated to yield3,3'-dimethylquercetin. Kaempferol was a comparatively poor substrate for MOMT3 of Solanum habrochaites to form 3-O-methylkaempferol with only 53% relative activity in comparison to the other non-methylated flavonols myricetin and quercetin. Even with a lower methylation capability kaempferide was used yielding 3,4'-dimethylkaempferol. According to this methylation pattern MOMT3 was classified as 3-methyltransferase. The flavonol 3-methyltransferase was active without Mg2+ or Mn2+. MOMT3 was only found in trichomes of Solanum habrochaites and showed a 4.5 fold higher expression level in secreting glands (type 1/4 glands) than in storage glands (type 6 glands).
   enzyme: quercetin 3-O-methyltransferase [Solanum lycopersicum], encoded by MOMT3; evidence: PMID 22711283. Note: The genome sequence of Solanum lycopersicum was used to identify a homolog of MOMT1 previously identified and characterized from Solanum habrochaites. The homolog of Solanum lycopersicum, designed as MOMT3 was located on chromosome 6 and had a sequence identity with MOMT1 from Solanum habrochaites of 87%. The cDNA encoding the methyltransferase MOMT3 was expressed in Escherichia coli and shown to methylate myricetin and derivatives thereof with high position-specificity at position 3. Consequently, the first committed step in the polymethylated myricetin biosynthesis (tomato), i.e. the formation of 3-O-methylmyricetin was carried out by MOMT3. With comparable high efficiency 3,3'-dimethylmyricetin and 3,3',5'-trimethylmyricetin was catalyzed from their immediate precursors laricitrin and syringetin, respectively. The formation of 3,3',4',5'-tetramethylmyricetin from 3',4',5'-trimethylmyricetin was also catalyzed though with lower turnover efficiency. Quercetin and derivatives could also be used and methylated in the 3-position of the A-ring. MOMT3 methylated quercetin yielding 3-O-methylquercetin and used the substrates isorhamnetin and rhamnetin with comparable high efficiency to form 3,3'-dimethylquercetin and 3,7-dimethylquercetin. Kaempferol was utilized to form 3-O-methylkaempferol with the same catalyztic efficiency as the other non-methylated flavonols myricetin and quercetin. In addition, MOMT3 methylated the 3-position of kaempferide yielding 3,4'-dimethylkaempferol.
   enzyme: quercetin 3-O-methyl transferase [Arabidopsis thaliana], encoded by OMT1 (AT5G54160); evidence: PMID 10700397, 12777055. Note: This enzyme has been shown to act as a 3'-O-methyltransferase on a variety of substrates, based both on in vitro assays and mutant phenotypes. The substrates characterized to date are quercetin [PMID 10700397, 12777055], myricetin, and caffeic acid, 5-OH-ferulic acid, 5-OH-coniferaldehyde, and 5-OH-coniferyl alcohol. Another papers identifies the enzyme as a flavonol 3'-methyltransferase.
   enzyme: Quercetin 3'-O-methyltransferase [Oryza sativa], encoded by LOC_Os08g06100; evidence: PMID 16412485. Note: Plant O-methyltransferases are known to be involved in methylation of plant secondary metabolites, especially phenylpropanoid and flavonoid compounds. An OMT, ROMT-9, was cloned and characterized from rice using a reverse transcriptase polymerase chain reaction (RT-PCR). ROMT-9 was expressed in Escherichia coli and its recombinant protein was purified using affinity chromatography. It was then tested for its ability to transfer the methyl group of S-adenosyl-L-methionine to the flavonoid substrates, eriodictyol, luteolin, quercetin, and taxifolin, all of which have a 3'-hydroxyl functional group. The reaction products were analyzed using TLC, HPLC, HPLC/MS, and NMR spectroscopy. The NMR analysis showed that ROMT-9 transferred the methyl group specifically to the 3-hydroxyl group of quercetin, resulting in the formation of its methoxy derivative. Furthermore, ROMT-9 converted flavonoids containing the 3-hydroxy functional group such as eriodictyol, luteolin, quercetin and taxifolin into the corresponding methoxy derivatives, suggesting that ROMT-9 is an OMT with strict specificity for the 3-hydroxy group of flavonoids.

Genes (10): G-27147, ROMT-9, ROMT-15, OMT2, AT4G26220, MOMT1, OMT1, SOMT-9, MOMT3, LOC_Os08g06100

Identifier: PWY-6064
Pathway class: Flavonol Biosynthesis
Part of: superpathway of flavones and derivatives biosynthesis
Linked pathways: quercetin -> flavonol biosynthesis
Expected taxonomic range: Viridiplantae
References: PMID 3994393, 3994394, 17587669, 18817819

Summary:
Flavonoids constitute an important group of plant secondary metabolite. Over 10,000 flavonoids have been described in the literature [PMID 17587669]. Flavonoids are known for their diverse bioactivities such as antioxidants, plant defense agent, anticancer agent etc. The structural diversity of flavonoids is attributed to acylation, glycosylation and methylation of their hydroxyl groups. O-Methylation of flavonoids results in a reduction of their reactivity and an increase in antimicrobial activity, whereas glycosylation increases their solubility and stability [PMID 18817819]. O-Methylation of flavonoids is catalyzed by O-methyltransferases (OMTs). They transfer the methyl group from S-adenosyl-l-methionine to specific hydroxyl groups of flavonoids. Plant OMTs are highly regioselective, i. e. they transfer the methyl group to a specific hydroxyl group in flavonoid [PMID 18817819].
